MNXR120475: type III protein arginine methyltransferase

Reaction: S-adenosyl-L-homocysteine + N(omega)-methyl-L-arginine residue = S-adenosyl-L-methionine + Protein-L-arginine
Not balanced or not checked.
Compounds:
- S-adenosyl-L-homocysteine (MNXM1102167; chebi:57856), C14H20N6O5S, charge 0, SMILES NC1=NC=NC2=C1N=CN2[C@@H]1O[C@H](CSCC[C@H]([NH3+])C(=O)[O-])[C@@H](O)[C@H]1O
- N(omega)-methyl-L-arginine residue (MNXM727827; chebi:65280), C7H15N4O*2, charge 1, SMILES [*]N[C@@H](CCCNC(=[NH2+])NC)C([*])=O
- S-adenosyl-L-methionine (MNXM1363767; chebi:59789), C15H23N6O5S, charge 1, SMILES C[S+](CC[C@H]([NH3+])C(=O)[O-])C[C@H]1O[C@@H](N2C=NC3=C2N=CN=C3N)[C@H](O)[C@@H]1O
- Protein-L-arginine (MNXM146517; keggC:C00613), C7H13N5O2*2, charge 0, SMILES [*]NC(=O)[C@H](CCCNC(=N)N)NC([*])=O
EC numbers: 2.1.1.321 (type III protein arginine methyltransferase)

The same reaction in each source database:
- MetaCyc RXN-16889: S-adenosyl-L-methionine + a [protein]-L-arginine = S-adenosyl-L-homocysteine + a [protein]-Nomega-methyl-L-arginine + H+
